Heterotrimeric GPCR signaling pathway (through_G alpha s_ACs_PKA_BRaf_and_ERKcascade)(canonical) ( GPCR signaling (G alpha s, PKA and ERK) ) (part 6 of 13)
Source: INOH, through Pathway Commons. Organism: Homo sapiens.
Pathway Commons derived these pairs by rule from the database's reactions. Any PMIDs belong to those reactions, and may not test the pair. Where INOH names a whole class, such as kinases, every member is listed, tested or not.

Network:
Found in complexes with one another: DRD5, PRLH [PMID 14734786].
Found in complexes with one another: DRD5, PYY [PMID 14734786].
Found in complexes with one another: DRD5, SCT [PMID 14734786].
Found in complexes with one another: DRD5, SHH [PMID 14734786].
Found in complexes with one another: DRD5, SST [PMID 14734786].
Found in complexes with one another: DRD5, TAC1 [PMID 14734786].
Found in complexes with one another: DRD5, TAC3 [PMID 14734786].
Found in complexes with one another: DRD5, TGFA [PMID 14734786].
Found in complexes with one another: DRD5, TGFB1 [PMID 14734786].
Found in complexes with one another: DRD5, TGFB2 [PMID 14734786].
Found in complexes with one another: DRD5, TGFB3 [PMID 14734786].
Found in complexes with one another: DRD5, THPO [PMID 14734786].
Found in complexes with one another: DRD5, TNF [PMID 14734786].
Found in complexes with one another: DRD5, TNFSF10 [PMID 14734786].
Found in complexes with one another: DRD5, TRH [PMID 14734786].
Found in complexes with one another: DRD5, TSHB [PMID 14734786].
Found in complexes with one another: DRD5, TXLNA [PMID 14734786].
Found in complexes with one another: DRD5, VEGFA [PMID 14734786].
Found in complexes with one another: DRD5, VEGFB [PMID 14734786].
Found in complexes with one another: DRD5, VEGFC [PMID 14734786].
Found in complexes with one another: DRD5, VEGFD [PMID 14734786].
Found in complexes with one another: DRD5, VIP [PMID 14734786].
Found in complexes with one another: DRD5, WNT1 [PMID 14734786].
Found in complexes with one another: DRD5, WNT10A [PMID 14734786].
Found in complexes with one another: DRD5, WNT10B [PMID 14734786].
Found in complexes with one another: DRD5, WNT11 [PMID 14734786].
Found in complexes with one another: DRD5, WNT16 [PMID 14734786].
Found in complexes with one another: DRD5, WNT2 [PMID 14734786].
Found in complexes with one another: DRD5, WNT2B [PMID 14734786].
Found in complexes with one another: DRD5, WNT3 [PMID 14734786].
Found in complexes with one another: DRD5, WNT3A [PMID 14734786].
Found in complexes with one another: DRD5, WNT4 [PMID 14734786].
Found in complexes with one another: DRD5, WNT5A [PMID 14734786].
Found in complexes with one another: DRD5, WNT5B [PMID 14734786].
Found in complexes with one another: DRD5, WNT6 [PMID 14734786].
Found in complexes with one another: DRD5, WNT7A [PMID 14734786].
Found in complexes with one another: DRD5, WNT7B [PMID 14734786].
Found in complexes with one another: DRD5, WNT8A [PMID 14734786].
Found in complexes with one another: DRD5, WNT8B [PMID 14734786].
Found in complexes with one another: DRD5, WNT9A [PMID 14734786].
Found in complexes with one another: DRD5, WNT9B [PMID 14734786].
Found in complexes with one another: FZD1, GNAS, GNB3, GNGT2 [PMID 14734786].
Found in complexes with one another: FZD1, GNB5 [PMID 14734786].
Found in complexes with one another: AGT, FZD1 [PMID 14734786].
Found in complexes with one another: AREG, FZD1 [PMID 14734786].
Found in complexes with one another: AVP, FZD1 [PMID 14734786].
Found in complexes with one another: BDNF, FZD1 [PMID 14734786].
Found in complexes with one another: BMP10, FZD1 [PMID 14734786].
Found in complexes with one another: BMP15, FZD1 [PMID 14734786].
Found in complexes with one another: BMP2, FZD1 [PMID 14734786].
Found in complexes with one another: BMP3, FZD1 [PMID 14734786].
Found in complexes with one another: BMP4, FZD1 [PMID 14734786].
Found in complexes with one another: BMP5, FZD1 [PMID 14734786].
Found in complexes with one another: BMP6, FZD1 [PMID 14734786].
Found in complexes with one another: BMP7, FZD1 [PMID 14734786].
Found in complexes with one another: BMP8B, FZD1 [PMID 14734786].
Found in complexes with one another: BTC, FZD1 [PMID 14734786].
Found in complexes with one another: CALCA, FZD1 [PMID 14734786].
Found in complexes with one another: CALCB, FZD1 [PMID 14734786].
Found in complexes with one another: CCK, FZD1 [PMID 14734786].
Found in complexes with one another: CD40LG, FZD1 [PMID 14734786].
Found in complexes with one another: CD80, FZD1 [PMID 14734786].
Found in complexes with one another: CD86, FZD1 [PMID 14734786].
Found in complexes with one another: CGA, FZD1 [PMID 14734786].
Found in complexes with one another: CRH, FZD1 [PMID 14734786].
Found in complexes with one another: CSF2, FZD1 [PMID 14734786].
Found in complexes with one another: CSF3, FZD1 [PMID 14734786].
Found in complexes with one another: CXCL8, FZD1 [PMID 14734786].
Found in complexes with one another: DBI, FZD1 [PMID 14734786].
Found in complexes with one another: DHH, FZD1 [PMID 14734786].
Found in complexes with one another: DLL1, FZD1 [PMID 14734786].
Found in complexes with one another: DLL3, FZD1 [PMID 14734786].
Found in complexes with one another: DLL4, FZD1 [PMID 14734786].
Found in complexes with one another: EDN1, FZD1 [PMID 14734786].
Found in complexes with one another: EDN2, FZD1 [PMID 14734786].
Found in complexes with one another: EDN3, FZD1 [PMID 14734786].
Found in complexes with one another: EGF, FZD1 [PMID 14734786].
Found in complexes with one another: EPO, FZD1 [PMID 14734786].
Found in complexes with one another: EREG, FZD1 [PMID 14734786].
Found in complexes with one another: FASLG, FZD1 [PMID 14734786].
Found in complexes with one another: FGF1, FZD1 [PMID 14734786].
Found in complexes with one another: FGF10, FZD1 [PMID 14734786].
Found in complexes with one another: FGF11, FZD1 [PMID 14734786].
Found in complexes with one another: FGF13, FZD1 [PMID 14734786].
Found in complexes with one another: FGF14, FZD1 [PMID 14734786].
Found in complexes with one another: FGF16, FZD1 [PMID 14734786].
Found in complexes with one another: FGF17, FZD1 [PMID 14734786].
Found in complexes with one another: FGF18, FZD1 [PMID 14734786].
Found in complexes with one another: FGF19, FZD1 [PMID 14734786].
Found in complexes with one another: FGF2, FZD1 [PMID 14734786].
Found in complexes with one another: FGF20, FZD1 [PMID 14734786].
Found in complexes with one another: FGF21, FZD1 [PMID 14734786].
Found in complexes with one another: FGF22, FZD1 [PMID 14734786].
Found in complexes with one another: FGF23, FZD1 [PMID 14734786].
Found in complexes with one another: FGF3, FZD1 [PMID 14734786].
Found in complexes with one another: FGF4, FZD1 [PMID 14734786].
Found in complexes with one another: FGF5, FZD1 [PMID 14734786].
Found in complexes with one another: FGF6, FZD1 [PMID 14734786].
Found in complexes with one another: FGF7, FZD1 [PMID 14734786].
Found in complexes with one another: FGF8, FZD1 [PMID 14734786].
Found in complexes with one another: FGF9, FZD1 [PMID 14734786].
Found in complexes with one another: FSHB, FZD1 [PMID 14734786].
Found in complexes with one another: FZD1, GAL [PMID 14734786].
Found in complexes with one another: FZD1, GAST [PMID 14734786].
Found in complexes with one another: FZD1, GCG [PMID 14734786].
Found in complexes with one another: FZD1, GDF10 [PMID 14734786].
Found in complexes with one another: FZD1, GDF11 [PMID 14734786].
Found in complexes with one another: FZD1, GDF2 [PMID 14734786].
Found in complexes with one another: FZD1, GDF3 [PMID 14734786].
Found in complexes with one another: FZD1, GDF5 [PMID 14734786].
Found in complexes with one another: FZD1, GDF6 [PMID 14734786].
Found in complexes with one another: FZD1, GDF7 [PMID 14734786].
Found in complexes with one another: FZD1, GDF9 [PMID 14734786].
Found in complexes with one another: FZD1, GDNF [PMID 14734786].
Found in complexes with one another: FZD1, GH1 [PMID 14734786].
Found in complexes with one another: FZD1, GHRH [PMID 14734786].
Found in complexes with one another: FZD1, GIP [PMID 14734786].
Found in complexes with one another: FZD1, GNRH1 [PMID 14734786].
Found in complexes with one another: FZD1, GRP [PMID 14734786].
Found in complexes with one another: FZD1, HBEGF [PMID 14734786].
Found in complexes with one another: FZD1, HGF [PMID 14734786].
Found in complexes with one another: FZD1, IFNA1 [PMID 14734786].
Found in complexes with one another: FZD1, IFNA10 [PMID 14734786].
Found in complexes with one another: FZD1, IFNA13 [PMID 14734786].
Found in complexes with one another: FZD1, IFNA14 [PMID 14734786].
Found in complexes with one another: FZD1, IFNA16 [PMID 14734786].
Found in complexes with one another: FZD1, IFNA17 [PMID 14734786].
Found in complexes with one another: FZD1, IFNA2 [PMID 14734786].
Found in complexes with one another: FZD1, IFNA21 [PMID 14734786].
Found in complexes with one another: FZD1, IFNA4 [PMID 14734786].
Found in complexes with one another: FZD1, IFNA5 [PMID 14734786].
Found in complexes with one another: FZD1, IFNA6 [PMID 14734786].
Found in complexes with one another: FZD1, IFNA7 [PMID 14734786].
Found in complexes with one another: FZD1, IFNA8 [PMID 14734786].
Found in complexes with one another: FZD1, IFNB1 [PMID 14734786].
Found in complexes with one another: FZD1, IFNG [PMID 14734786].
Found in complexes with one another: FZD1, IFNW1 [PMID 14734786].
Found in complexes with one another: FZD1, IGF1 [PMID 14734786].
Found in complexes with one another: FZD1, IGF2 [PMID 14734786].
Found in complexes with one another: FZD1, IHH [PMID 14734786].
Found in complexes with one another: FZD1, IL10 [PMID 14734786].
Found in complexes with one another: FZD1, IL11 [PMID 14734786].
Found in complexes with one another: FZD1, IL12A [PMID 14734786].
Found in complexes with one another: FZD1, IL12B [PMID 14734786].
Found in complexes with one another: FZD1, IL13 [PMID 14734786].
Found in complexes with one another: FZD1, IL15 [PMID 14734786].
Found in complexes with one another: FZD1, IL16 [PMID 14734786].
Found in complexes with one another: FZD1, IL17A [PMID 14734786].
Found in complexes with one another: FZD1, IL18 [PMID 14734786].
Found in complexes with one another: FZD1, IL1A [PMID 14734786].
Found in complexes with one another: FZD1, IL1B [PMID 14734786].
Found in complexes with one another: FZD1, IL3 [PMID 14734786].
Found in complexes with one another: FZD1, IL4 [PMID 14734786].
Found in complexes with one another: FZD1, IL5 [PMID 14734786].
Found in complexes with one another: FZD1, IL6 [PMID 14734786].
Found in complexes with one another: FZD1, IL7 [PMID 14734786].
Found in complexes with one another: FZD1, IL9 [PMID 14734786].
Found in complexes with one another: FZD1, INHA [PMID 14734786].
Found in complexes with one another: FZD1, INHBA [PMID 14734786].
Found in complexes with one another: FZD1, INHBB [PMID 14734786].
Found in complexes with one another: FZD1, INHBC [PMID 14734786].
Found in complexes with one another: FZD1, INHBE [PMID 14734786].
Found in complexes with one another: FZD1, INS [PMID 14734786].
Found in complexes with one another: FZD1, JAG1 [PMID 14734786].
Found in complexes with one another: FZD1, JAG2 [PMID 14734786].
Found in complexes with one another: FZD1, KITLG [PMID 14734786].
Found in complexes with one another: FZD1, KNG1 [PMID 14734786].
Found in complexes with one another: FZD1, LEP [PMID 14734786].
Found in complexes with one another: FZD1, LHB [PMID 14734786].
Found in complexes with one another: FZD1, LIF [PMID 14734786].
Found in complexes with one another: FZD1, LTA [PMID 14734786].
Found in complexes with one another: FZD1, MLN [PMID 14734786].
Found in complexes with one another: FZD1, MSTN [PMID 14734786].
Found in complexes with one another: FZD1, NDP [PMID 14734786].
Found in complexes with one another: FZD1, NGF [PMID 14734786].
Found in complexes with one another: FZD1, NODAL [PMID 14734786].
Found in complexes with one another: FZD1, NPPA [PMID 14734786].
Found in complexes with one another: FZD1, NPY [PMID 14734786].
Found in complexes with one another: FZD1, NRG1 [PMID 14734786].
Found in complexes with one another: FZD1, NRG2 [PMID 14734786].
Found in complexes with one another: FZD1, NRG3 [PMID 14734786].
Found in complexes with one another: FZD1, NRG4 [PMID 14734786].
Found in complexes with one another: FZD1, NTF3 [PMID 14734786].
Found in complexes with one another: FZD1, NTF4 [PMID 14734786].
Found in complexes with one another: FZD1, OXT [PMID 14734786].
Found in complexes with one another: FZD1, PDGFA [PMID 14734786].
Found in complexes with one another: FZD1, PDGFB [PMID 14734786].
Found in complexes with one another: FZD1, POMC [PMID 14734786].
Found in complexes with one another: FZD1, PPY [PMID 14734786].
Found in complexes with one another: FZD1, PRL [PMID 14734786].
Found in complexes with one another: FZD1, PRLH [PMID 14734786].
Found in complexes with one another: FZD1, PYY [PMID 14734786].
Found in complexes with one another: FZD1, SCT [PMID 14734786].
Found in complexes with one another: FZD1, SHH [PMID 14734786].
Found in complexes with one another: FZD1, SST [PMID 14734786].
Found in complexes with one another: FZD1, TAC1 [PMID 14734786].
Found in complexes with one another: FZD1, TAC3 [PMID 14734786].
Found in complexes with one another: FZD1, TGFA [PMID 14734786].
Found in complexes with one another: FZD1, TGFB1 [PMID 14734786].
Found in complexes with one another: FZD1, TGFB2 [PMID 14734786].
Found in complexes with one another: FZD1, TGFB3 [PMID 14734786].
Found in complexes with one another: FZD1, THPO [PMID 14734786].
Found in complexes with one another: FZD1, TNF [PMID 14734786].
Found in complexes with one another: FZD1, TNFSF10 [PMID 14734786].
Found in complexes with one another: FZD1, TRH [PMID 14734786].
Found in complexes with one another: FZD1, TSHB [PMID 14734786].
Found in complexes with one another: FZD1, TXLNA [PMID 14734786].
Found in complexes with one another: FZD1, VEGFA [PMID 14734786].
Found in complexes with one another: FZD1, VEGFB [PMID 14734786].
Found in complexes with one another: FZD1, VEGFC [PMID 14734786].
Found in complexes with one another: FZD1, VEGFD [PMID 14734786].
Found in complexes with one another: FZD1, VIP [PMID 14734786].
Found in complexes with one another: FZD1, WNT1 [PMID 14734786].
Found in complexes with one another: FZD1, WNT10A [PMID 14734786].
Found in complexes with one another: FZD1, WNT10B [PMID 14734786].
Found in complexes with one another: FZD1, WNT11 [PMID 14734786].
Found in complexes with one another: FZD1, WNT16 [PMID 14734786].
Found in complexes with one another: FZD1, WNT2 [PMID 14734786].
Found in complexes with one another: FZD1, WNT2B [PMID 14734786].
Found in complexes with one another: FZD1, WNT3 [PMID 14734786].
Found in complexes with one another: FZD1, WNT3A [PMID 14734786].
Found in complexes with one another: FZD1, WNT4 [PMID 14734786].
Found in complexes with one another: FZD1, WNT5A [PMID 14734786].
Found in complexes with one another: FZD1, WNT5B [PMID 14734786].
Found in complexes with one another: FZD1, WNT6 [PMID 14734786].
Found in complexes with one another: FZD1, WNT7A [PMID 14734786].
Found in complexes with one another: FZD1, WNT7B [PMID 14734786].
Found in complexes with one another: FZD1, WNT8A [PMID 14734786].
Found in complexes with one another: FZD1, WNT8B [PMID 14734786].
Found in complexes with one another: FZD1, WNT9A [PMID 14734786].
Found in complexes with one another: FZD1, WNT9B [PMID 14734786].
Found in complexes with one another: FZD10, GNAS, GNB3, GNGT2 [PMID 14734786].
Found in complexes with one another: FZD10, GNB5 [PMID 14734786].
Found in complexes with one another: AGT, FZD10 [PMID 14734786].
Found in complexes with one another: AREG, FZD10 [PMID 14734786].
Found in complexes with one another: AVP, FZD10 [PMID 14734786].
Found in complexes with one another: BDNF, FZD10 [PMID 14734786].
Found in complexes with one another: BMP10, FZD10 [PMID 14734786].
Found in complexes with one another: BMP15, FZD10 [PMID 14734786].
Found in complexes with one another: BMP2, FZD10 [PMID 14734786].
Found in complexes with one another: BMP3, FZD10 [PMID 14734786].
Found in complexes with one another: BMP4, FZD10 [PMID 14734786].
Found in complexes with one another: BMP5, FZD10 [PMID 14734786].
Found in complexes with one another: BMP6, FZD10 [PMID 14734786].
Found in complexes with one another: BMP7, FZD10 [PMID 14734786].
Found in complexes with one another: BMP8B, FZD10 [PMID 14734786].
Found in complexes with one another: BTC, FZD10 [PMID 14734786].
Found in complexes with one another: CALCA, FZD10 [PMID 14734786].
Found in complexes with one another: CALCB, FZD10 [PMID 14734786].
Found in complexes with one another: CCK, FZD10 [PMID 14734786].
Found in complexes with one another: CD40LG, FZD10 [PMID 14734786].
Found in complexes with one another: CD80, FZD10 [PMID 14734786].
Found in complexes with one another: CD86, FZD10 [PMID 14734786].
Found in complexes with one another: CGA, FZD10 [PMID 14734786].
Found in complexes with one another: CRH, FZD10 [PMID 14734786].
Found in complexes with one another: CSF2, FZD10 [PMID 14734786].
Found in complexes with one another: CSF3, FZD10 [PMID 14734786].
Found in complexes with one another: CXCL8, FZD10 [PMID 14734786].
Found in complexes with one another: DBI, FZD10 [PMID 14734786].
Found in complexes with one another: DHH, FZD10 [PMID 14734786].
Found in complexes with one another: DLL1, FZD10 [PMID 14734786].
Found in complexes with one another: DLL3, FZD10 [PMID 14734786].
Found in complexes with one another: DLL4, FZD10 [PMID 14734786].
Found in complexes with one another: EDN1, FZD10 [PMID 14734786].
Found in complexes with one another: EDN2, FZD10 [PMID 14734786].
Found in complexes with one another: EDN3, FZD10 [PMID 14734786].
Found in complexes with one another: EGF, FZD10 [PMID 14734786].
Found in complexes with one another: EPO, FZD10 [PMID 14734786].
Found in complexes with one another: EREG, FZD10 [PMID 14734786].
Found in complexes with one another: FASLG, FZD10 [PMID 14734786].
Found in complexes with one another: FGF1, FZD10 [PMID 14734786].
Found in complexes with one another: FGF10, FZD10 [PMID 14734786].
Found in complexes with one another: FGF11, FZD10 [PMID 14734786].
Found in complexes with one another: FGF13, FZD10 [PMID 14734786].
Found in complexes with one another: FGF14, FZD10 [PMID 14734786].
Found in complexes with one another: FGF16, FZD10 [PMID 14734786].
Found in complexes with one another: FGF17, FZD10 [PMID 14734786].
Found in complexes with one another: FGF18, FZD10 [PMID 14734786].
Found in complexes with one another: FGF19, FZD10 [PMID 14734786].
Found in complexes with one another: FGF2, FZD10 [PMID 14734786].
Found in complexes with one another: FGF20, FZD10 [PMID 14734786].
Found in complexes with one another: FGF21, FZD10 [PMID 14734786].
Found in complexes with one another: FGF22, FZD10 [PMID 14734786].
Found in complexes with one another: FGF23, FZD10 [PMID 14734786].
Found in complexes with one another: FGF3, FZD10 [PMID 14734786].
Found in complexes with one another: FGF4, FZD10 [PMID 14734786].
Found in complexes with one another: FGF5, FZD10 [PMID 14734786].
Found in complexes with one another: FGF6, FZD10 [PMID 14734786].
Found in complexes with one another: FGF7, FZD10 [PMID 14734786].
Found in complexes with one another: FGF8, FZD10 [PMID 14734786].
Found in complexes with one another: FGF9, FZD10 [PMID 14734786].
Found in complexes with one another: FSHB, FZD10 [PMID 14734786].
Found in complexes with one another: FZD10, GAL [PMID 14734786].
Found in complexes with one another: FZD10, GAST [PMID 14734786].
Found in complexes with one another: FZD10, GCG [PMID 14734786].
Found in complexes with one another: FZD10, GDF10 [PMID 14734786].
Found in complexes with one another: FZD10, GDF11 [PMID 14734786].
Found in complexes with one another: FZD10, GDF2 [PMID 14734786].
Found in complexes with one another: FZD10, GDF3 [PMID 14734786].
Found in complexes with one another: FZD10, GDF5 [PMID 14734786].
Found in complexes with one another: FZD10, GDF6 [PMID 14734786].
Found in complexes with one another: FZD10, GDF7 [PMID 14734786].
Found in complexes with one another: FZD10, GDF9 [PMID 14734786].
Found in complexes with one another: FZD10, GDNF [PMID 14734786].
Found in complexes with one another: FZD10, GH1 [PMID 14734786].
Found in complexes with one another: FZD10, GHRH [PMID 14734786].
Found in complexes with one another: FZD10, GIP [PMID 14734786].
Found in complexes with one another: FZD10, GNRH1 [PMID 14734786].
Found in complexes with one another: FZD10, GRP [PMID 14734786].
Found in complexes with one another: FZD10, HBEGF [PMID 14734786].
Found in complexes with one another: FZD10, HGF [PMID 14734786].
Found in complexes with one another: FZD10, IFNA1 [PMID 14734786].
Found in complexes with one another: FZD10, IFNA10 [PMID 14734786].
Found in complexes with one another: FZD10, IFNA13 [PMID 14734786].
Found in complexes with one another: FZD10, IFNA14 [PMID 14734786].
Found in complexes with one another: FZD10, IFNA16 [PMID 14734786].
Found in complexes with one another: FZD10, IFNA17 [PMID 14734786].
Found in complexes with one another: FZD10, IFNA2 [PMID 14734786].
Found in complexes with one another: FZD10, IFNA21 [PMID 14734786].
Found in complexes with one another: FZD10, IFNA4 [PMID 14734786].
Found in complexes with one another: FZD10, IFNA5 [PMID 14734786].
Found in complexes with one another: FZD10, IFNA6 [PMID 14734786].
Found in complexes with one another: FZD10, IFNA7 [PMID 14734786].
Found in complexes with one another: FZD10, IFNA8 [PMID 14734786].
Found in complexes with one another: FZD10, IFNB1 [PMID 14734786].
Found in complexes with one another: FZD10, IFNG [PMID 14734786].
Found in complexes with one another: FZD10, IFNW1 [PMID 14734786].
Found in complexes with one another: FZD10, IGF1 [PMID 14734786].
Found in complexes with one another: FZD10, IGF2 [PMID 14734786].
Found in complexes with one another: FZD10, IHH [PMID 14734786].
Found in complexes with one another: FZD10, IL10 [PMID 14734786].
Found in complexes with one another: FZD10, IL11 [PMID 14734786].
Found in complexes with one another: FZD10, IL12A [PMID 14734786].
Found in complexes with one another: FZD10, IL12B [PMID 14734786].
Found in complexes with one another: FZD10, IL13 [PMID 14734786].
Found in complexes with one another: FZD10, IL15 [PMID 14734786].
Found in complexes with one another: FZD10, IL16 [PMID 14734786].
Found in complexes with one another: FZD10, IL17A [PMID 14734786].
Found in complexes with one another: FZD10, IL18 [PMID 14734786].
Found in complexes with one another: FZD10, IL1A [PMID 14734786].
Found in complexes with one another: FZD10, IL1B [PMID 14734786].
Found in complexes with one another: FZD10, IL3 [PMID 14734786].
Found in complexes with one another: FZD10, IL4 [PMID 14734786].
Found in complexes with one another: FZD10, IL5 [PMID 14734786].
Found in complexes with one another: FZD10, IL6 [PMID 14734786].
Found in complexes with one another: FZD10, IL7 [PMID 14734786].
Found in complexes with one another: FZD10, IL9 [PMID 14734786].
Found in complexes with one another: FZD10, INHA [PMID 14734786].
Found in complexes with one another: FZD10, INHBA [PMID 14734786].
Found in complexes with one another: FZD10, INHBB [PMID 14734786].
Found in complexes with one another: FZD10, INHBC [PMID 14734786].
Found in complexes with one another: FZD10, INHBE [PMID 14734786].
Found in complexes with one another: FZD10, INS [PMID 14734786].
Found in complexes with one another: FZD10, JAG1 [PMID 14734786].
Found in complexes with one another: FZD10, JAG2 [PMID 14734786].
Found in complexes with one another: FZD10, KITLG [PMID 14734786].
Found in complexes with one another: FZD10, KNG1 [PMID 14734786].
Found in complexes with one another: FZD10, LEP [PMID 14734786].
Found in complexes with one another: FZD10, LHB [PMID 14734786].
Found in complexes with one another: FZD10, LIF [PMID 14734786].
Found in complexes with one another: FZD10, LTA [PMID 14734786].
Found in complexes with one another: FZD10, MLN [PMID 14734786].
Found in complexes with one another: FZD10, MSTN [PMID 14734786].
Found in complexes with one another: FZD10, NDP [PMID 14734786].
Found in complexes with one another: FZD10, NGF [PMID 14734786].
Found in complexes with one another: FZD10, NODAL [PMID 14734786].
Found in complexes with one another: FZD10, NPPA [PMID 14734786].
Found in complexes with one another: FZD10, NPY [PMID 14734786].
Found in complexes with one another: FZD10, NRG1 [PMID 14734786].
Found in complexes with one another: FZD10, NRG2 [PMID 14734786].
Found in complexes with one another: FZD10, NRG3 [PMID 14734786].
Found in complexes with one another: FZD10, NRG4 [PMID 14734786].
Found in complexes with one another: FZD10, NTF3 [PMID 14734786].
Found in complexes with one another: FZD10, NTF4 [PMID 14734786].
Found in complexes with one another: FZD10, OXT [PMID 14734786].
Found in complexes with one another: FZD10, PDGFA [PMID 14734786].
Found in complexes with one another: FZD10, PDGFB [PMID 14734786].
Found in complexes with one another: FZD10, POMC [PMID 14734786].
Found in complexes with one another: FZD10, PPY [PMID 14734786].
Found in complexes with one another: FZD10, PRL [PMID 14734786].
Found in complexes with one another: FZD10, PRLH [PMID 14734786].
Found in complexes with one another: FZD10, PYY [PMID 14734786].
Found in complexes with one another: FZD10, SCT [PMID 14734786].
Found in complexes with one another: FZD10, SHH [PMID 14734786].
Found in complexes with one another: FZD10, SST [PMID 14734786].
Found in complexes with one another: FZD10, TAC1 [PMID 14734786].
Found in complexes with one another: FZD10, TAC3 [PMID 14734786].
Found in complexes with one another: FZD10, TGFA [PMID 14734786].
Found in complexes with one another: FZD10, TGFB1 [PMID 14734786].
Found in complexes with one another: FZD10, TGFB2 [PMID 14734786].
Found in complexes with one another: FZD10, TGFB3 [PMID 14734786].
Found in complexes with one another: FZD10, THPO [PMID 14734786].
Found in complexes with one another: FZD10, TNF [PMID 14734786].
Found in complexes with one another: FZD10, TNFSF10 [PMID 14734786].
Found in complexes with one another: FZD10, TRH [PMID 14734786].
Found in complexes with one another: FZD10, TSHB [PMID 14734786].
Found in complexes with one another: FZD10, TXLNA [PMID 14734786].
Found in complexes with one another: FZD10, VEGFA [PMID 14734786].
Found in complexes with one another: FZD10, VEGFB [PMID 14734786].
Found in complexes with one another: FZD10, VEGFC [PMID 14734786].
Found in complexes with one another: FZD10, VEGFD [PMID 14734786].
Found in complexes with one another: FZD10, VIP [PMID 14734786].
Found in complexes with one another: FZD10, WNT1 [PMID 14734786].
Found in complexes with one another: FZD10, WNT10A [PMID 14734786].
Found in complexes with one another: FZD10, WNT10B [PMID 14734786].
Found in complexes with one another: FZD10, WNT11 [PMID 14734786].
Found in complexes with one another: FZD10, WNT16 [PMID 14734786].
Found in complexes with one another: FZD10, WNT2 [PMID 14734786].
Found in complexes with one another: FZD10, WNT2B [PMID 14734786].
Found in complexes with one another: FZD10, WNT3 [PMID 14734786].
Found in complexes with one another: FZD10, WNT3A [PMID 14734786].
Found in complexes with one another: FZD10, WNT4 [PMID 14734786].
Found in complexes with one another: FZD10, WNT5A [PMID 14734786].
Found in complexes with one another: FZD10, WNT5B [PMID 14734786].
Found in complexes with one another: FZD10, WNT6 [PMID 14734786].
Found in complexes with one another: FZD10, WNT7A [PMID 14734786].
Found in complexes with one another: FZD10, WNT7B [PMID 14734786].
Found in complexes with one another: FZD10, WNT8A [PMID 14734786].
Found in complexes with one another: FZD10, WNT8B [PMID 14734786].
Found in complexes with one another: FZD10, WNT9A [PMID 14734786].
Found in complexes with one another: FZD10, WNT9B [PMID 14734786].
Found in complexes with one another: FZD2, GNAS, GNB3, GNGT2 [PMID 14734786].
Found in complexes with one another: FZD2, GNB5 [PMID 14734786].
Found in complexes with one another: AGT, FZD2 [PMID 14734786].
Found in complexes with one another: AREG, FZD2 [PMID 14734786].
Found in complexes with one another: AVP, FZD2 [PMID 14734786].
Found in complexes with one another: BDNF, FZD2 [PMID 14734786].
Found in complexes with one another: BMP10, FZD2 [PMID 14734786].
Found in complexes with one another: BMP15, FZD2 [PMID 14734786].
Found in complexes with one another: BMP2, FZD2 [PMID 14734786].
Found in complexes with one another: BMP3, FZD2 [PMID 14734786].
Found in complexes with one another: BMP4, FZD2 [PMID 14734786].
Found in complexes with one another: BMP5, FZD2 [PMID 14734786].
Found in complexes with one another: BMP6, FZD2 [PMID 14734786].
Found in complexes with one another: BMP7, FZD2 [PMID 14734786].
Found in complexes with one another: BMP8B, FZD2 [PMID 14734786].
Found in complexes with one another: BTC, FZD2 [PMID 14734786].
Found in complexes with one another: CALCA, FZD2 [PMID 14734786].
Found in complexes with one another: CALCB, FZD2 [PMID 14734786].
Found in complexes with one another: CCK, FZD2 [PMID 14734786].
Found in complexes with one another: CD40LG, FZD2 [PMID 14734786].
Found in complexes with one another: CD80, FZD2 [PMID 14734786].
Found in complexes with one another: CD86, FZD2 [PMID 14734786].
Found in complexes with one another: CGA, FZD2 [PMID 14734786].
Found in complexes with one another: CRH, FZD2 [PMID 14734786].
Found in complexes with one another: CSF2, FZD2 [PMID 14734786].
Found in complexes with one another: CSF3, FZD2 [PMID 14734786].
Found in complexes with one another: CXCL8, FZD2 [PMID 14734786].
Found in complexes with one another: DBI, FZD2 [PMID 14734786].
Found in complexes with one another: DHH, FZD2 [PMID 14734786].
Found in complexes with one another: DLL1, FZD2 [PMID 14734786].
Found in complexes with one another: DLL3, FZD2 [PMID 14734786].
Found in complexes with one another: DLL4, FZD2 [PMID 14734786].
Found in complexes with one another: EDN1, FZD2 [PMID 14734786].